succinic semialdehyde
Homo sapiens, Comparative Toxicogenomics Database, MeSH C009338

Interactions in context:
- AKR1A1 protein results in increased reduction of succinic semialdehyde (PMID 10510318, 21276435)
- AKR7A2 protein results in increased reduction of succinic semialdehyde (PMID 10510318)
